Relations of Homo sapiens PRR12 in Comparative Toxicogenomics Database, through Pathway Commons

PRR12 is affected by 2-palmitoylglycerol [PMID 37199045]; 3,3',5,5'-tetrabromobisphenol A [PMID 33476716]; Aflatoxin B2 alpha [PMID 30157460]; FR900359 [PMID 37730182]; S-(1,2-dichlorovinyl)-L-cysteine [PMID 35811015]; Vincristine [PMID 23649840]; acrolein [PMID 32845096]; aflatoxin B1 [PMID 27153756, 30157460]; benzo[a]pyrene [PMID 27901495]; benzo[a]pyrene diol epoxide I [PMID 20382639]; benzo[e]pyrene [PMID 30157460]; butanal [PMID 26079696]; caffeine [PMID 35688186]; cisplatin [PMID 27594783]; coumarin [PMID 35688186]; cyclosporin A [PMID 20106945]; dicrotophos [PMID 28302478]; lipopolysaccharide [PMID 35811015]; methapyrilene [PMID 30157460]; ozone [PMID 32845096]; valproic acid [PMID 25979313, 28001369, 29154799].